# VAMP-associated protein (VAP)
Organism: Homo sapiens
Source: TCDB, family

Members (4):
ACBD3, FYCO1, SEC14L1, SEC14L4